A KEGG ortholog group

Pathways
Homologous recombination (map03440)

Functional classification
KEGG Orthology (KO) > Brite Hierarchies > Protein families: genetic information processing > DNA repair and recombination proteins
Enzymes > 5. Isomerases > 5.6  Isomerases altering macromolecular conformation > 5.6.2  Enzymes altering nucleic acid conformation > 5.6.2.4  DNA 3'-5' helicase
DNA repair and recombination proteins > Eukaryotic type > DSBR (double strand breaks repair) > HR (homologous recombination) > RecQ family DNA helicases

Name of this ortholog: ATP-dependent DNA helicase Q5
KEGG ortholog K10902
Symbol: RECQL5
EC: 5.6.2.4

Genes in model organisms
Homo sapiens (human): RECQL5
Mus musculus (house mouse): Recql5
Drosophila melanogaster (fruit fly): RecQ5
Caenorhabditis elegans (nematode): rcq-5
Rattus norvegicus (rat): Recql5
Danio rerio (zebrafish): recql5

References
Ramamoorthy M et al. The RecQ helicase RECQL5 participates in psoralen-induced interstrand cross-link repair. Carcinogenesis 34:2218-30 (2013) doi:10.1093/carcin/bgt183
Islam MN et al. RecQL5 promotes genome stabilization through two parallel mechanisms--interacting with RNA polymerase II and acting as a helicase. Mol Cell Biol 30:2460-72 (2010) doi:10.1128/MCB.01583-09
